Relations of Homo sapiens primary amine in HumanCyc, through Pathway Commons
Pathway Commons derived these pairs by rule from the database's reactions. Any PMIDs belong to those reactions, and may not test the pair.

primary amine is used to produce aldehyde; ammonium; hydrogen peroxide.
primary amine reacts with aldehydo-D-glucose.